Transcription factor: HES3 (hes family bHLH transcription factor 3)
Species: Homo sapiens
Database: CollecTRI
Content: signed transcription factor to target gene interactions collected from curated and text-mined resources

Repressed targets (1):
- HES1 (hes family bHLH transcription factor 1): GEREDB; PMID 10858455
